GMP biosynthesis via salvage pathway in Buchnera aphidicola subsp. Acyrthosiphon pisum (strain APS) (Acyrthosiphon pisum symbiotic bacterium)

Class: Purine metabolism

Sub-pathway: GMP from guanine
Step 1 of 1: Xanthine-guanine phosphoribosyltransferase, gene gpt (BU251), UniProt P57339, EC 2.4.2.-, 2.4.2.22
  guanine + 5-phospho-alpha-D-ribose 1-diphosphate => GMP + diphosphate [RHEA:25424]
  xanthine + 5-phospho-alpha-D-ribose 1-diphosphate => XMP + diphosphate [RHEA:10800]
  hypoxanthine + 5-phospho-alpha-D-ribose 1-diphosphate => IMP + diphosphate [RHEA:17973]
  Cofactors: Mg(2+)
  Location: Cell inner membrane; Peripheral membrane protein
  Evidence for the pathway: by sequence model
